Curated chemical-gene interactions, Comparative Toxicogenomics Database
Organism: Homo sapiens

Interactions in context:
- the compound promotes the reaction [Silicon Dioxide analog results in increased expression of IL6 protein] (PMID 24793913)
- the compound binds to and results in decreased activity of P2RY13 protein (PMID 22129738)
- the compound inhibits the reaction [P2RY13 protein promotes the reaction [Adenosine Triphosphate results in decreased susceptibility to Hydrogen Peroxide]] (PMID 22129738)

Compound: MRS 2211 (MeSH C556691)
